Reactions and enzymes of one metabolic pathway
- no enzyme assigned;  (EC 4.2.3); (+)-car-3-ene synthase (EC 4.2.3.107): geranyl diphosphate = (+)-car-3-ene + diphosphate
   note: natural substrates
   ids: KEGG R08395; MetaCyc RXN-8565,RXN-8575; SABIO-RK 14099; BRENDA BR49952
Gene names in square brackets are Swiss-Prot proteins with that EC number.

Pathway: 3-carene biosynthesis (MetaCyc pathway; reactions matched in BKMS-react)